A KEGG ortholog group

## Pathways
- Glutamatergic synapse (map04724)
- GABAergic synapse (map04727)
- Proximal tubule bicarbonate reclamation (map04964)

## Diseases
- Early infantile epileptic encephalopathy (H00606)

## Functional classification
- KEGG Orthology (KO) > Brite Hierarchies > Protein families: signaling and cellular processes > Transporters
- Transporters > Solute carrier family (SLC) > SLC38: System A and System N sodium-coupled neutral amino acid transporter

Name of this ortholog: solute carrier family 38 (sodium-coupled neutral amino acid transporter), member 3
KEGG ortholog K13576
Symbol: SLC38A3, SNAT3

## Genes in model organisms
- Homo sapiens (human): SLC38A3
- Mus musculus (house mouse): Slc38a3
- Rattus norvegicus (rat): Slc38a3
- Danio rerio (zebrafish): slc38a3b

## Cross-references
- GO: 0015186
- TC: 2.A.18.6.2 2.A.18.6.3

## References
- Fei YJ et al. Primary structure, genomic organization, and functional and electrogenic characteristics of human system N 1, a Na+- and H+-coupled glutamine transporter. J Biol Chem 275:23707-17 (2000) doi:10.1074/jbc.M002282200
- Mackenzie B and Erickson JD. Sodium-coupled neutral amino acid (System N/A) transporters of the SLC38 gene family. Pflugers Arch 447:784-95 (2004) doi:10.1007/s00424-003-1117-9
